Pathway figure: Pleural Mesothelioma (PM) dysregulated pathways modulated by non-coding RNAs (ncRNAs)
Paper: The role of non-coding RNAs in pleural mesothelioma. Giulia Tonnini, et al. Transl Oncol. 2025 Dec;62(NA). PMC12516569, F4
Possible Homo sapiens genes, matched automatically to the figure's text: SGMS1, LRP6, LRP5, AIF1, SGMS1-AS1, CTNNB1, CDH1, GSK3B, APC, ZEB2, PTEN, PDK1, TSC2, TSC1, RHEB

Caption: Pleural Mesothelioma (PM) dysregulated pathways modulated by non-coding RNAs (ncRNAs). ncRNAs modulate the Wnt/β-catenin, Wnt/Fzd, and PI3K/AKT/mTOR signaling pathways. In the Wnt/β-catenin pathway, Wnt5A and Wnt16 are targeted by the miR-200 family, miR-141, and miR-429; Wnt3A and Wnt5B by miR-205; and Wnt4 and WIF1 by miR-200b/c, miR-429, and miR-203. The lncRNA SGMS1 also interacts with miR-200c. In the Wnt/Fzd pathway, tumor-suppressive miRNAs (e.g., miR-126, miR-200 family, miR-34 family, and miR-217) are downregulated, while oncomiRs miR-944 and miR-135b are upregulated, targeting WIF1 and APC, respectively. In the PI3K/AKT/mTOR pathway, miR-206 suppresses signaling by targeting PTEN, while miR-1294 inhibits the pathway under regulation by circRNA PLK1. Designed with biorender.com
